Other reactions (pathway) (part 2 of 10)

ModelSEED model template for Gram-positive bacteria, version 7. Each reaction is followed by the functional roles that bring it into a model.

N-Hydroxy-4-acetylaminobiphenyl <=> N-Acetoxy-4-aminobiphenyl (rxn02978; conditional)
NADP + Phosphate + L-Glutamate1-semialdehyde <=> NADPH + L-Glutamyl 1-phosphate (rxn02990; gapfilling)
H2O + NADP + Methyl yellow <=> NADPH + H+ + 4-(Dimethylamino)phenylazoxybenzene (rxn02995; conditional)
NAD + trans-4-Hydroxycyclohexanecarboxylate <=> NADH + H+ + 4-Oxocyclohexanecarboxylate (rxn02999; conditional)
H2O + S-Methyl-3-phospho-1-thio-D-glycerate => Phosphate + H+ + S-Methyl-1-thio-D-glycerate (rxn03002; conditional)
NAD + Androstan-3alpha,17beta-diol <=> NADH + H+ + Androstanolone (rxn03008; conditional)
NAD + Thiomorpholine 3-carboxylate <=> NADH + H+ + 3,4-Dehydrothiomorpholine-3-carboxylate (rxn03014; conditional)
NADP + Thiomorpholine 3-carboxylate <=> NADPH + H+ + 3,4-Dehydrothiomorpholine-3-carboxylate (rxn03015; conditional)
NADP + 5alpha-Androstan-3beta,17beta-diol <=> NADPH + H+ + Androstanolone (rxn03017; conditional)
3,5-Dichloro-2,5-dihydro-2-oxofuran-5-acetate <=> H+ + 2,4-Dichloro-cis,cis-muconate (rxn03018; conditional)
PPi + 2,4-Dioxotetrahydropyrimidine D-ribonucleotide <=> PRPP + 2,4-Dioxotetrahydropyrimidine (rxn03019; conditional)
H2O + L-Mimosine <=> L-Serine + 3-Hydroxy-4H-pyrid-4-one (rxn03022; conditional)
UDP-glucose + Sarsasapogenin <=> UDP + (25S)-5beta-Spirostan-3beta-ol 3-O-beta-D-glucoside (rxn03029; conditional)
p-Nitrophenyl-3-ketovalidamine <=> H+ + p-Nitroaniline + 5D-(5/6)-5-C-(Hydroxymethyl)-2,6-dihydroxy-2-cyclohexen-1-one (rxn03032; conditional)
NADP + Benzyl (2R,3S)-2-methyl-3-hydroxybutanoate <=> NADPH + H+ + Benzyl 2-methyl-3-oxobutanoate (rxn03033; conditional)
H2O + Glycoprotein N-acetyl-D-glucosaminyl-phospho-D-mannose <=> N-Acetyl-D-glucosamine + Glycoprotein phospho-D-mannose (rxn03036; conditional)
NADP + Diethyl (2R,3R)-2-methyl-3-hydroxysuccinate <=> NADPH + H+ + Diethyl oxalpropionate (rxn03045; conditional)
ATP + Guanidinoethyl methyl phosphate => ADP + H+ + N'-Phosphoguanidinoethyl methyl phosphate (rxn03046; conditional)
S-Adenosyl-L-methionine + 3,3',4',5,7,8-Hexahydroxyflavone <=> S-Adenosyl-homocysteine + 3,3',4',5,7-Pentahydroxy-8-methoxyflavone (rxn03049; conditional)
4-Carboxy-4-hydroxy-2-oxoadipate <=> H2O + 4-Carboxy-2-hydroxy-cis,cis-muconate (rxn03050; conditional)
NAD + (+/-)-6-Hydroxy-3-oxo-alpha-ionol <=> NADH + H+ + (+/-)-6-Hydroxy-3-oxo-alpha-ionone (rxn03053; gapfilling)
Parapyruvate <=> H2O + 4-Carboxy-2-oxo-4-pentanoate (rxn03054; gapfilling)
S-Adenosyl-L-methionine + N-Benzoyl-4-hydroxyanthranilate <=> S-Adenosyl-homocysteine + H+ + N-Benzoyl-4-O-methoxyanthranilate (rxn03058; conditional)
S-Adenosyl-L-methionine + Nalpha,Nalpha-Dimethyl-L-histidine <=> S-Adenosyl-homocysteine + H+ + Hercynine (rxn03065; conditional)
UDP-N-acetylglucosamine + Estradiol-17alpha 3-D-glucuronoside <=> UDP + 17alpha-(N-Acetyl-D-glucosaminyl)-estradiol 3-D-glucuronoside (rxn03076; conditional)
H2O + NADP + 4-Carboxy-2-hydroxymuconate semialdehyde <=> NADPH + 2 H+ + 4-Carboxy-2-hydroxy-cis,cis-muconate (rxn03078; conditional)
S-Adenosyl-L-methionine + 2-(3-Carboxy-3-aminopropyl)-L-histidine <=> S-Adenosyl-homocysteine + H+ + 2-[3-Carboxy-3-(methylammonio)propyl]-L-histidine (rxn03091; conditional)
H2O + Glycodeoxycholate <=> Glycine + Deoxycholate (rxn03094; conditional)
H2O + Taurodeoxycholate <=> Taurine + Deoxycholate (rxn03095; conditional)
H2O + 4-Carboxy-2-hydroxymuconate semialdehyde <=> Formate + H+ + 4-Carboxy-2-oxo-4-pentanoate (rxn03096; gapfilling)
H2O + 5-(4-Acetoxybut-1-ynyl)-2,2'-bithiophene <=> Acetate + H+ + 5-(4-Hydroxybut-1-ynyl)-2,2'-bithiophene (rxn03098; conditional)
H2O + 1-Alkenylglycerophosphocholine <=> H+ + Glycerophosphocholine + Alkenate (rxn03102; gapfilling)
NADH + O2 + H+ + 4,4-Dimethyl-5alpha-cholest-7-en-3beta-ol => H2O + NAD + 4beta-Hydroxymethyl-4alpha-methyl-5alpha-cholest-7-en-3beta-ol (rxn03104; conditional)
S-Adenosyl-L-methionine + 3',4',5,6-Tetrahydroxy-3,7-dimethoxyflavone <=> S-Adenosyl-homocysteine + H+ + 3',4',5-Trihydroxy-3,6,7-trimethoxyflavone (rxn03105; conditional)
H2O + 3-D-Glucuronosyl-N2,6-disulfo-beta-D-glucosamine <=> Glucuronate + N2,6-Disulfo-D-glucosamine (rxn03110; conditional)
H2O + 5-(3,4-Diacetoxybut-1-ynyl)-2,2'-bithiophene <=> Acetate + H+ + 5-(3-Hydroxy-4-acetoxybut-1-ynyl)-2,2'-bithiophene (rxn03119; conditional)
H2O + D-Galactosyl-3-(N-acetyl-beta-D-galactosaminyl)-L-serine <=> L-Serine + D-Galactosyl-3-N-acetyl-beta-D-galactosamine (rxn03121; conditional)
CMP-N-acetylneuraminate + N-Acetyllactosamine <=> CMP + H+ + alpha-N-Acetylneuraminyl-2,6-beta-D-galactosyl-1,4-N-acetyl-beta-D- glucosamine (rxn03124; conditional)
(E)-2-(2-Furyl)-3-(5-nitro-2-furyl)acrylamide <=> (Z)-2-(2-Furyl)-3-(5-nitro-2-furyl)acrylamide (rxn03125; conditional)
NADP + Alprostadil <=> NADPH + H+ + (13E)-11alpha-Hydroxy-9,15-dioxoprost-13-enoate (rxn03131; conditional)
PGA1 <=> Prostaglandin C1 (rxn03138; conditional)
UDP-glucose + Nuatigenin <=> UDP + (20S,22S,25S)-22,25-Epoxyfurost-5-ene-3beta,26-diol 3-O-beta-D-glucoside (rxn03143; conditional)
UDP-glucose + DIMBOA <=> UDP + DIMBOA glucoside (rxn03144; conditional)
O2 + 5-Amino-4-chloro-2-(2,3-dihydroxyphenyl)-3(2H)-pyridazinone => 2 H+ + 5-Amino-4-chloro-2-(2-hydroxymuconoyl)-3(2H)-pyridazinone (rxn03157; conditional)
H2O + Methyl (2E,6E)-(10R,11S)-10,11-epoxy-3,7,11-trimethyltrideca-2,6-dienoate <=> H+ + Methanol + (2E,6E)-10,11-Epoxy-3,7,11-trimethyltridecadienoic acid (rxn03160; conditional)
H2O + Hepoxilin A3 <=> Trioxilin A3 (rxn03161; conditional)
UDP-N-acetylglucosamine + 1,3-alpha-D-Mannosyl-1,2-alpha-D-mannosyl-1,2-alpha-D-mannosyl-D- mannose <=> UDP + 1,3-alpha-D-Mannosyl-(1,2-N-acetyl-alpha-D-glucosaminyl)-1,2-alpha- D-mannosyl-1,2-alpha-D-mannosyl-D-mannose (rxn03166; conditional)
NADP + (+/-)-Dihydrobunolol <=> NADPH + H+ + (+/-)-Bunolol (rxn03169; conditional)
UDP-N-acetylglucosamine + beta-D-Galactosyl-1,3-(N-acetyl-D-glucosaminyl-1,6)-N-acetyl-D- galactosaminyl-R <=> UDP + N-Acetyl-beta-D-glucosaminyl-1,3-beta-D-galactosyl-1,3-(N-acetyl- beta-D-glucosaminyl-1,6)-N-acetyl-D-galactosaminyl-R (rxn03171; gapfilling)
UDP-N-acetylglucosamine + alpha-D-Mannosyl-1,6-(N-acetyl-beta-D-glucosaminyl-1,2-alpha-D- mannosyl-1,3)-beta-D-mannosyl-R <=> UDP + N-Acetyl-beta-D-glucosaminyl-1,2-alpha-D-mannosyl-1,6-(N-acetyl- beta-D-glucosaminyl-1,2-alpha-D-mannosyl-1,3)-beta-D-mannosyl-R (rxn03178; conditional)
UDP-N-acetylglucosamine + 3-(2-[N-Acetyl-beta-D-glucosaminyl]-alpha-D-mannosyl)-beta-D- mannosyl-R <=> UDP + 3-(2,4-Bis[N-acetyl-beta-D-glucosaminyl]-alpha-D-mannosyl)-beta-D- mannosyl-R (rxn03186; conditional)
4alpha-Methylcholesta-8-en-3beta-ol <=> Methostenol (rxn03192; conditional)
NADPH + H+ + 4-Androsten-16alpha-ol-3,17-dione <=> NADP + 16alpha-Hydroxydehydroepiandrosterone (rxn03199; gapfilling)
S-Adenosyl-L-methionine + (R,S)-Tetrahydrobenzylisoquinoline <=> S-Adenosyl-homocysteine + H+ + N-Methyl-(R,S)-tetrahydrobenzylisoquinoline (rxn03226; conditional)
S-Adenosyl-L-methionine + Norlaudanosoline <=> S-Adenosyl-homocysteine + H+ + 6-O-Methylnorlaudanosoline (rxn03228; conditional)
S-Adenosyl-L-methionine + (S)-Tetrahydroprotoberberine <=> S-Adenosyl-homocysteine + cis-N-Methyl-(S)-7,8,13,14-tetrahydroprotoberberine (rxn03229; conditional)
1-Alkyl-2-arachidonyl-sn-glycero-3-phosphocholine + 1-Radyl-2-lyso-sn-glycero-3-phosphoethanolamine <=> 1-Alkyl-sn-glycero-3-phosphocholine + 1-Alkyl-2-arachidonyl-sn-glycero-3-phosphoethanolamine (rxn03230; conditional)
Phaseollidin hydrate <=> H2O + Phaseollidin (rxn03233; conditional)
NAD + 4-Androsten-11beta-ol-3,17-dione <=> NADH + H+ + Adrenosterone (rxn03255; gapfilling)
H2O + ATP + Selenomethionine => Phosphate + PPi + H+ + Se-Adenosylselenomethionine (rxn03264; conditional)
  requires: S-adenosylmethionine synthetase (EC 2.5.1.6)
NADP + GDP-L-rhamnose <=> NADPH + H+ + GDP-4-oxo-L-rhamnose (rxn03269; gapfilling)
  requires: dTDP-4-dehydrorhamnose reductase (EC 1.1.1.133)
4-Carboxy-4-hydroxy-2-oxoadipate <=> H2O + 4-Carboxy-2-oxo-3-hexenedioate (rxn03272; conditional)
NADPH + O2 + H+ + 5-Cholestene => H2O + NADP + 5,6beta-Epoxy-5beta-cholestane (rxn03277; conditional)
NAD + 5beta-Cholestane-3alpha,7alpha,26-triol <=> NADH + H+ + 3alpha,7alpha-Dihydroxy-5beta-cholestan-26-al (rxn03282; conditional)
Glycine + Chenodeoxyglycocholoyl-CoA => CoA + 2 H+ + Chenodeoxyglycocholate (rxn03298; gapfilling)
NAD + Tetrahydrocorticosterone <=> NADH + H+ + 5beta-Pregnane-3alpha,21-diol-11,20-dione (rxn03309; gapfilling)
NADPH + H+ + Cortodoxone <=> NADP + 17alpha,21-Dihydroxypregnenolone (rxn03319; gapfilling)
H2O + Phenylacetyl-CoA + Isopenicillin N => CoA + H+ + L-2-Aminoadipate + Penicillin G (rxn03325; conditional)
H2O + 2-Hydroxyhepta-2,4-dienedioate <=> 4-Hydroxy-2-ketopimelate (rxn03347; conditional)
4-(2-Amino-5-hydroxyphenyl)-2,4-dioxobutanoate <=> H2O + 6-Hydroxykynurenate (rxn03363; gapfilling)
CO2 + 5-(2'-Formylethyl)-4,6-dihydroxypicolinate <=> H+ + 5-(3'-Carboxy-3'-oxopropyl)-4,6-dihydroxypicolinate (rxn03367; gapfilling)
ATP + Adenylylselenate <=> ADP + H+ + 3'-Phosphoadenylylselenate (rxn03372; conditional)
NADPH + O2 + H+ + 2-Hexaprenylphenol => H2O + NADP + 2-Hexaprenyl-6-hydroxyphenol (rxn03388; conditional)
S-Adenosyl-L-methionine + Luteolin <=> S-Adenosyl-homocysteine + H+ + 3-Methoxyapigenin (rxn03410; conditional)
Retinene 2 <=> 11-cis-Dehydroretinal (rxn03416; gapfilling)
H+ + 4-Hydroxy-L-threonine => CO2 + 3-Aminopropane-1,2-diol (rxn03447; conditional)
H2O + CPD-19631 <=> Galactose + GA2 (rxn03462; conditional)
NAD + Galactitol 1-phosphate <=> NADH + L-Tagatose 6-phosphate (rxn03489; conditional)
O2 + 6-Chlorohydroxyquinol => 2 H+ + 2-Chloromaleylacetate (rxn03493; gapfilling)
NADH + O2 + H+ + Quinolin-4-ol => H2O + NAD + Quinoline-3,4-diol (rxn03494; conditional)
O2 + 2-Methylquinoline-3,4-diol => CO + N-Acetylanthranilate (rxn03495; conditional)
NADH + O2 + H+ + 2-Quinolone => NAD + 2,5,6-Trihydroxy-5,6-dihydroquinoline (rxn03497; conditional)
NADH + O2 + H+ + 2-Quinolone => H2O + NAD + Quinolin-2,8-diol (rxn03498; conditional)
S-Adenosyl-L-methionine + Norcoclaurine <=> S-Adenosyl-homocysteine + H+ + Coclaurine (rxn03500; conditional)
H+ + Carboxyphosphonoenolpyruvate => CO2 + (Hydroxyphosphinyl)pyruvate (rxn03501; conditional)
H2O + Lacto-N-tetraose <=> Lacto-N-biose + beta-D-Gal-(1->4)-D-Glc (rxn03502; conditional)
H2O + Phthalylamide <=> H+ + Phthalate + Substituted amine (rxn03503; conditional)
H2O + Methylenediurea <=> NH3 + N-(Carboxyaminomethyl)urea (rxn03506; conditional)
2 H+ + N-(Carboxyaminomethyl)urea => CO2 + N-(Aminomethyl)urea (rxn03507; conditional)
H+ + 2-Aryl-2-methylmalonate => CO2 + 2-Arylpropionate (rxn03509; conditional)
  requires: arylmalonate decarboxylase (EC 4.1.1.76)
16-alpha-Hydroxypregnenolone <=> H2O + 16,17-Didehydropregnenolone (rxn03510; conditional)
O2 + 2-Hydroxypropylphosphonate => H2O2 + Fosfomycin (rxn03518; gapfilling)
HCN + Thioglycol <=> H+ + Ethanol + Thiocyanate (rxn03524; gapfilling)
NADPH + O2 + H+ + Resorcin => H2O + NADP + Pyrogallol (rxn03564; gapfilling)
H2O + DNTP <=> H+ + H2S + Paraoxon (rxn03572; gapfilling)
H2O + 2-Hydroxy-5-methyl-cis,cis-muconic semialdehyde <=> Formate + H+ + 2-Oxohex-trans-4-enoate (rxn03608; conditional)
NAD + cis-1,2-Dihydroxy-1,2-dihydrodibenzothiophene <=> NADH + H+ + 1,2-Dihydroxydibenzothiophene (rxn03621; conditional)
NAD + 5,6-Dihydroxy-3-methyl-2-oxo-1,2,5,6-tetrahydroquinoline <=> NADH + H+ + 5,6-Dihydroxy-3-methyl-2-oxo-1,2-dihydroquinoline (rxn03623; conditional)
NAD + (1S,3R,4S)-3,4-Dihydroxycyclohexane-1-carboxylate <=> NADH + H+ + (1S,4S)-4-Hydroxy-3-oxocyclohexane-1-carboxylate (rxn03626; conditional)
O2 + 8'-apo-beta-Carotenol => 14'-apo-beta-Carotenal + 2-Methyl-6-oxohepta-2,4-dienal (rxn03629; gapfilling)
H2O + O2 + N-Methylputrescine => NH3 + H2O2 + 4-Methylaminobutanal (rxn03639; conditional)
Methylmalonyl-CoA => CO2 + Propionyl-CoA (rxn03674; conditional)
O2 + 2 2,4,5-Trichlorophenoxyacetic acid => 2 Glyoxalate + 2 2,4,5-Trichlorophenol (rxn03718; gapfilling)
O2 + 2 Ethylenzene => 2 1-Phenylethanol (rxn03725; gapfilling)
H2O + 12-Dehydrotetracycline <=> H+ + Oxytetracycline (rxn03759; gapfilling)
H2O + NADP + 4-Hydroxy-6-methylpretetramide <=> NADPH + 2 H+ + 4-Dedimethylamino-4-oxo-anhydrotetracycline (rxn03760; gapfilling)
dTDP-4-oxo-2,6-dideoxy-alpha-D-glucose <=> dTDP-4-oxo-2,6-dideoxy-L-glucose (rxn03816; conditional)
CO2 + Styrene <=> 3-Isochromanone (rxn03828; gapfilling)
NH3 + Chorismate <=> H2O + ADC (rxn03840; gapfilling)
H2O + 6-Oxo-2-hydroxycyclohexane-1-carboxyl-CoA <=> H+ + 3-Hydroxypimelyl-CoA (rxn03872; conditional)
H2O + 6-Hydroxycyclohex-1-enecarbonyl-CoA <=> 2,6-Dihydroxycyclohexane-1-carboxyl-CoA (rxn03881; conditional)
Isopentenyldiphosphate + Farnesylfarnesylgeraniol => PPi + H+ + all-trans-Heptaprenyl diphosphate + (-)-beta-Phellandrene (rxn03890; gapfilling)
H2O + DKDI => H+ + DKH (rxn03931; conditional)
  requires: Epi-inositol hydrolase (EC 3.7.1.-)
H2O + 3'-Keto-3'-deoxy-ATP => PPi + H+ + 3'-Keto-3'-deoxy-AMP (rxn03939; gapfilling)
NAD + Sulcatol <=> NADH + H+ + Sulcatone (rxn03948; conditional)
NADP + 1,5-Anhydroglucitol <=> NADPH + H+ + 1,5-Anhydro-D-fructose (rxn03952; conditional)
NAD + 2-(R)-Hydroxypropyl-CoM <=> NADH + H+ + 2-Oxopropyl-CoM (rxn03959; conditional)
NAD + 2-(S)-Hydroxypropyl-CoM <=> NADH + H+ + 2-Oxopropyl-CoM (rxn03960; conditional)
NADP + Lophenol <=> NADPH + H+ + 4alpha-Methyl-5alpha-cholest-7-en-3-one (rxn03961; conditional)
NADP + (S)-3-Sulfolactate <=> NADPH + H+ + 3-Sulfopyruvate (rxn03964; conditional)
O2 + D-Mannitol => H2O2 + D-Mannose (rxn03968; conditional)
NADP + CoA + GSH <=> NADPH + CoA-glutathione (rxn03980; conditional)
NAD + 2 Mycothiol <=> NADH + H+ + Mycothione (rxn03981; conditional)
NADP + 2 Mycothiol <=> NADPH + H+ + Mycothione (rxn03982; conditional)
O2 + 3-Hydroxy-1H-quinolin-4-one => CO + Formylanthranilate (rxn03985; gapfilling)
O2 + 3-Hydroxy-2-methyl-1H-quinolin-4-one => CO + N-Acetylanthranilate (rxn03986; gapfilling)
NADPH + O2 + H+ + 4,4-Dimethyl-5alpha-cholest-7-en-3beta-ol => H2O + NADP + 4beta-Hydroxymethyl-4alpha-methyl-5alpha-cholest-7-en-3beta-ol (rxn04001; conditional)
H2O + NAD + Phosphonate => NADH + Phosphate + 2 H+ (rxn04004; conditional)
S-Adenosyl-L-methionine + 2,4,6-Trichlorophenol <=> S-Adenosyl-homocysteine + 2,4.6-Trichloroanisole (rxn04008; conditional)
S-Adenosyl-L-methionine + 3'-Demethylstaurosporine <=> S-Adenosyl-homocysteine + H+ + Staurosporine (rxn04010; conditional)
L-threo-3-Hydroxyaspartate <=> NH3 + Oxaloacetate (rxn04011; conditional)
  requires: L-threo-3-hydroxyaspartate ammonia-lyase (EC 4.3.1.16)
S-Adenosyl-L-methionine + Cycloartenol <=> S-Adenosyl-homocysteine + H+ + (24R)-24-Methylcycloarta-25-en-3-beta-ol (rxn04013; conditional)
2-(R)-Hydroxypropyl-CoM <=> CoM + (R)-1,2-Epoxypropane (rxn04014; conditional)
2-(S)-Hydroxypropyl-CoM <=> CoM + (S)-1,2-Epoxypropane (rxn04015; conditional)
S-Adenosyl-L-methionine + trans-Aconitate <=> S-Adenosyl-homocysteine + (E)-2-(Methoxycarbonylmethyl)butenedioate (rxn04017; conditional)
H2O + 2 H+ + Thiocyanate <=> NH3 + Carbonyl sulfide (rxn04031; conditional)
H2O + S-Adenosyl-L-methionine + Cobalt-precorrin 5 <=> S-Adenosyl-homocysteine + H+ + Acetaldehyde + Cobalt-precorrin 6 (rxn04049; conditional)
2 S-Adenosyl-L-methionine + Cobalt-precorrin 6B => CO2 + 2 S-Adenosyl-homocysteine + H+ + Cobalt-precorrin 8 (rxn04051; conditional)
O2 + Inosine => H2O + H+ + 9-Riburonosylhypoxanthine (rxn04054; conditional)
NADP + 2-Dehydro-D-gluconate <=> NADPH + H+ + 2,5-diketo-D-gluconate (rxn04056; conditional)
  requires: 2,5-didehydrogluconate reductase (2-dehydro-D-gluconate-forming) (EC 1.1.1.274) OR 2,5-didehydrogluconate reductase (EC 1.1.1.274)
H2O + O2 + N-Ethylglycine => H2O2 + Glyoxalate + Ethylamine (rxn04094; conditional)
UDP-glucose + Undecaprenyl diphospho N-acetyl-glucosamine <=> UDP + beta-D-Glucosyl-1,4-N-acetyl-D-glucosaminyldiphosphoundecaprenol (rxn04130; conditional)
UDP-glucose + Indoxyl <=> UDP + Indican (rxn04131; conditional)
H2O + 5-Hydroxyisourate => CO2 + H+ + (R)-Allantoin (rxn04132; spontaneous)
H2O + 5-Hydroxyisourate => CO2 + H+ + Allantoin (rxn04133; spontaneous)
NADP + 3beta-Hydroxy-5beta-pregnane-20-one <=> NADPH + H+ + 5beta-Pregnane-3,20-dione (rxn04141; conditional)
Copalyl diphosphate => PPi + H+ + Pimaradiene (rxn04173; conditional)
2 S-Adenosyl-L-methionine + dTDP-3-amino-3,4,6-trideoxy-D-glucose <=> 2 S-Adenosyl-homocysteine + 2 H+ + dTDP-D-desosamine (rxn04289; gapfilling)
O2 + beta-Amyrin => Soyasapogenol B (rxn04362; gapfilling)
Eicosapentaenoic acid <=> (5Z,7E,9E,14Z,17Z)-Eicosapentaenoate (rxn04363; conditional)
H+ + Ethylene + Mirtillin <=> Enin (rxn04405; gapfilling)
Naringenin <=> H2O + Daidzein (rxn04407; gapfilling)
NADPH + H+ + Dehydroferreirin <=> NADP + Ferreirin (rxn04418; conditional)
Chorismate <=> Pyruvate + SALC (rxn04455; gapfilling)
H+ + 2-Decarboxytetrangomycin => CO2 + Tetrangomycin (rxn04484; gapfilling)
100-1 + dTDP-beta-D-olivose <=> dTDP + Urdamycin B (rxn04495; gapfilling)
104-2 + dTDP-beta-D-olivose + dTDP-beta-L-rhodinose <=> 2 dTDP + 124-1 (rxn04497; gapfilling)
Urdamycinone F + dTDP-beta-D-olivose + 2 dTDP-beta-L-rhodinose <=> 3 dTDP + Urdamycin F (rxn04499; gapfilling)
Urdamycin G + dTDP-beta-D-olivose <=> dTDP + Urdamycin A (rxn04503; gapfilling)
2 H+ + Tetracenomycin F2 <=> CO + Tetracenomycin M (rxn04537; gapfilling)
H+ + Tetracenomycin F1 => CO2 + Decarboxytetracenomycin F1 (rxn04539; gapfilling)
H+ + Tetracenomycin D3 => CO2 + Tetracenomycin D1 (rxn04542; gapfilling)
H+ + Tetracenomycin B3 => CO2 + Tetracenomycin B1 (rxn04543; gapfilling)
Premithramycinone + dTDP-beta-D-olivose <=> dTDP + Premithramycin A1 (rxn04548; gapfilling)
S-Adenosyl-L-methionine + dTDP-rhamnose <=> S-Adenosyl-homocysteine + H+ + dTDP-5-dimethyl-L-lyxose (rxn04577; gapfilling)
ATP + 3-Dimethylallyl-4-hydroxybenzoate + 3-Amino-4,7-dihydroxy-8-methylcoumarin => PPi + AMP + H+ + Novobiocic acid (rxn04585; gapfilling)
H+ + 3-Dimethylallyl-4-hydroxybenzoate + 3-Amino-4,7-dihydroxy-8-chlorocoumarin <=> H2O + Chlorobiocic acid (rxn04591; gapfilling)
2 NADPH + O2 + 2 H+ + Apigenin => H2O + 2 NADP + 2-Hydroxy-2,3-dihydrogenistein (rxn04607; conditional)
UDP-glucose + Quercetin <=> UDP + Quercimeritrin (rxn04625; conditional)
Malonyl-CoA + Cosmetin => CoA + Apigenin 7-(6''-malonylglucoside) (rxn04636; conditional)
H2O + 2-Chloro-3-oxoadipate <=> Succinate + H+ + Chloroacetic acid (rxn04670; gapfilling)
CO2 + Tetralin <=> H+ + 5,6,7,8-Tetrahydro-2-naphthoic acid (rxn04710; gapfilling)
Neurosporene <=> alpha-Zeacarotene (rxn04769; conditional)
gamma-Carotene <=> alpha-Carotene (rxn04774; gapfilling)
ATP + Lombricine => ADP + H+ + N-Phospholombricine (rxn04785; conditional)
GDP-4-dehydro-D-rhamnose <=> GDP-4-keto-6-L-deoxygalactose (rxn04865; conditional)
H2O + 2-(S-Glutathionyl)acetyl chloride <=> 2 H+ + Cl- + 2-S-Glutathionyl acetate (rxn04900; gapfilling)
NAD + D-Mannitol <=> NADH + H+ + D-Mannose (rxn04933; conditional)
NADP + 3beta-Hydroxy-5alpha-pregnane-20-one <=> NADPH + H+ + 5alpha-Pregnane-3,20-dione (rxn04936; conditional)
NADP + Lactaldehyde <=> NADPH + H+ + 2-Oxopropanal (rxn04937; conditional)
NAD + 2'-Deoxymugineic acid <=> NADH + H+ + 3''-Deamino-3''-oxonicotianamine (rxn04939; conditional)
NADP + 2'-Deoxymugineic acid <=> NADPH + H+ + 3''-Deamino-3''-oxonicotianamine (rxn04940; conditional)
NAD + L-Iditol <=> NADH + H+ + L-Sorbose (rxn04943; conditional)
NAD + L-Hydroxyproline <=> NADH + H+ + 4-Oxoproline (rxn04944; conditional)
O2 + L-2-Hydroxyphytanate => H2O2 + 2-Oxophytanate (rxn04949; conditional)
O2 + Xylitol => H2O2 + Xylose (rxn04950; conditional)
H2O + NAD + Fluoroacetaldehyde <=> NADH + 2 H+ + HFA (rxn04951; conditional)
NADH + O2 + H+ => NAD + H2O2 (rxn04957; conditional)
NADPH + O2 + H+ => NADP + H2O2 (rxn04958; conditional)
NH3 + Hydroxylamine <=> H2O + Hydrazine (rxn04959; conditional)
NADP + 2 CoA + H+ <=> NADPH + CoA-disulfide (rxn04960; conditional)
O2 + Acetylacetone => Acetate + H+ + 2-Oxopropanal (rxn04964; conditional)
NADPH + O2 + H+ + (E)-Cinnamate => H2O + NADP + 2-Coumarate (rxn04970; gapfilling)
NADPH + O2 + H+ + 2,3,5,6-Tetrachlorophenol => H2O + NADP + Tetrachlorohydroquinone (rxn04972; conditional)
NADPH + O2 + H+ + Liquiritigenin => H2O + NADP + Licodione (rxn04977; conditional)
NADPH + O2 + H+ + Phenylacetone => H2O + NADP + benzylacetate (rxn04980; conditional)
NADPH + O2 + H+ + 5beta-Cholestane-3alpha,7alpha-diol => H2O + NADP + 3alpha,7alpha,12alpha-Trihydroxycoprostane (rxn04983; conditional)
NADPH + O2 + H+ + Taurochenodeoxycholate => H2O + NADP + Taurohyocholate (rxn04984; conditional)
O2 + Isosalipurpol => H2O + Aureusidin (rxn05000; conditional)
O2 + 2 Eriodictyol chalcone => 2 H2O + 2 Aureusidin (rxn05001; conditional)
S-Adenosyl-L-methionine + Isoliquiritigenin <=> S-Adenosyl-homocysteine + H+ + 2'-O-Methylisoliquiritigenin (rxn05009; conditional)
2 alpha,alpha'-Trehalose 6-mycolate <=> TRHL + alpha,alpha'-Trehalose 6,6'-bismycolate (rxn05015; conditional)
Phosphate + 2-alpha-D-Glucosyl-D-glucose <=> D-Glucose + beta-D-Glucose 1-phosphate (rxn05025; conditional)
H2O + Deoxycholoyl-CoA => CoA + 2 H+ + Deoxycholate (rxn05048; conditional)
H2O + 5'-Ribonucleotide => Phosphate + H+ + Ribonucleoside (rxn05050; conditional)
H2O + N8-Acetylspermidine <=> Acetate + Spermidine (rxn05052; conditional)
H2O + N-Acetylphenylethylamine <=> Acetate + Phenethylamine (rxn05053; conditional)
H2O + N-Benzylformamide <=> Formate + Benzylamine (rxn05055; conditional)
H2O + Cyanuric acid => CO2 + Biuret (rxn05057; conditional)
H2O + 2'-Hydroxybiphenyl-2-sulfinate <=> Sulfite + 2-Biphenylol (rxn05060; conditional)
H+ + D-Dopachrome => CO2 + DHI (rxn05062; conditional)
7alpha,12alpha-Dihydroxy-3-oxochol-4-enoate <=> H2O + 12alpha-Hydroxy-3-oxochola-4,6-dienoate (rxn05066; conditional)
alpha-Maltose <=> beta-Maltose (rxn05067; conditional)
NADH + 2 H+ + (S)-usnate <=> NAD + 2-Acetyl-6-(3-acetyl-2,4,6-trihydroxy-5-methylphenyl)-3-hydroxy-6- methyl-2,4-cyclohexadien-1-one (rxn05084; conditional)
3 O2 + 6-(2-Amino-2-carboxyethyl)-7,8-dioxo-7,8-dihydroquinoline-2,4- dicarboxylate => 2 H2O + 2 H2O2 + H+ + Pyrroloquinoline-quinone (rxn05086; gapfilling)
NAD + Tetrahydropteridine <=> NADH + H+ + Dihydropteridine (rxn05087; conditional)
NADP + Tetrahydropteridine <=> NADPH + H+ + Dihydropteridine (rxn05088; conditional)
H2O + O2 + Prenyl-L-cysteine => H2O2 + L-Cysteine + Prenal (rxn05089; conditional)
O2 + D-Tryptophan => N-Formyl-D-kynurenine (rxn05090; conditional)
NADPH + O2 + H+ + Isoflavone => H2O + NADP + 2'-Hydroxyisoflavone (rxn05099; conditional)
S-Adenosyl-L-methionine + 7-Hydroxyisoflavone <=> S-Adenosyl-homocysteine + H+ + 7-Methoxyisoflavone (rxn05102; conditional)
4-Aminobutanal <=> H2O + 1-Pyrroline (rxn05118; conditional)
H2O + 45 UDP-glucose + UDP-N-acetylglucosamine + 45 CDPglycerol + UDP-N-acetyl-D-mannosamine <=> 46 UDP + 45 CMP + 46 H+ + UMP + gtca3-45_BS (rxn05261; gapfilling)
ATP + 2-Inosose => ADP + 2 H+ + Glycerone-phosphate + 3-Oxopropanoate (rxn05743; gapfilling)
2-Methylcitrate <=> Methylisocitrate (rxn05745; gapfilling)
H2O + Dinucleotide <=> 2 Mononucleotide (rxn05763; conditional)
Glycine + Acyl-CoA => CoA + 2 H+ + N-Acylglycine (rxn05835; conditional)
ATP + H+ + RNA => PPi + AMP + RNA(circular) (rxn05841; conditional)
H2O + 3-Chloro-D-alanine <=> NH3 + Pyruvate + H+ + Cl- (rxn05922; conditional)
H2O + 4-Chlorobenzoate <=> H+ + Cl- + 4-Hydroxybenzoate (rxn05961; conditional)
H2O + Dolichyl beta-D-mannosyl phosphate <=> D-Mannose + Dolichyl phosphate (rxn05972; gapfilling)
(2R,3S)-2,3-Dimethylmalate <=> Pyruvate + Propionate (rxn05988; gapfilling)
NAD + Acyl-[acyl-carrier protein] <=> NADH + H+ + trans-2,3-Dehydroacyl-[acyl-carrier protein] (rxn05994; conditional)
NADP + Acyl-[acyl-carrier protein] <=> NADPH + H+ + trans-2,3-Dehydroacyl-[acyl-carrier protein] (rxn05995; conditional)
H2O + 3'-Phosphopolynucleotide => Phosphate + H+ + Polynucleotide (rxn06142; conditional)
H2O + 5'-Phosphopolynucleotide => Phosphate + H+ + Polynucleotide (rxn06143; conditional)
2 NADPH + 2 O2 + 2 H+ + Naringenin => 2 H2O + 2 NADP + Dihydrotricetin (rxn06166; conditional)
H2O + L-2-Amino-4-chloropent-4-enoate <=> NH3 + H+ + Cl- + Oxopent-4-enoate (rxn06188; conditional)
H2O + Protein glutamine <=> NH3 + Protein glutamate (rxn06194; conditional)
ATP + Protein histidine => ADP + H+ + Protein N-pros-phosphohistidine (rxn06197; conditional)
ATP + Protein histidine => ADP + H+ + Protein N-tele-phosphohistidine (rxn06198; conditional)
S-Adenosyl-L-methionine + Protein histidine <=> S-Adenosyl-homocysteine + H+ + Protein Ntau-methyl-L-histidine (rxn06199; conditional)
N-Acyl-D-glucosamine <=> N-Acyl-D-mannosamine (rxn06208; conditional)
UDP-N-acetylglucosamine + 1-Phosphatidyl-myo-inositol <=> UDP + N-Acetyl-D-glucosaminylphosphatidylinositol (rxn06209; conditional)
ATP + 2-Glyceride => ADP + 2-Acyl-sn-glycerol 3-phosphate (rxn06234; conditional)
Phosphate + N-Acylneuraminate 9-phosphate <=> H2O + Phosphoenolpyruvate + N-Acyl-D-mannosamine 6-phosphate (rxn06239; conditional)
UDP-N-acetylglucosamine + beta-D-Galactosyl-1,4-N-acetyl-D-glucosaminyl-R <=> UDP + N-Acetyl-beta-D-glucosaminyl-1,3-beta-D-galactosyl-1,4-N-acetyl-D- glucosaminyl-R (rxn06242; conditional)
UDP-N-acetylglucosamine + beta-D-Galactosyl-1,4-N-acetyl-D-glucosaminyl-R <=> UDP + N-Acetyl-beta-D-glucosaminyl-1,6-beta-D-galactosyl-1,4-N-acetyl-D- glucosaminyl-R (rxn06243; conditional)
NAD + Alditol <=> NADH + H+ + Aldose (rxn06252; conditional)
NADP + Alditol <=> NADPH + H+ + Aldose (rxn06253; conditional)
NADH + O2 + H+ + Alkene => H2O + NAD + Epoxide (rxn06255; conditional)
NAD + D-Aldose <=> NADH + H+ + Gluconolactone (rxn06263; conditional)
Rhodopsin <=> Bathorhodopsin (rxn06276; gapfilling)
H2O + NADP + (-)-Medicarpin <=> NADPH + H+ + Vestitone (rxn06278; conditional)
H2O + H+ + S-Alkyl-L-cysteine <=> NH3 + Pyruvate + Alkyl thiol (rxn06282; conditional)
DNA 4,6-diamino-5-formamidopyrimidine <=> H2O + DNA adenine (rxn06284; conditional)
ATP + Tropomyosin => ADP + O-Phosphotropomyosin (rxn06290; conditional)
H2O + Monoterpenyl diphosphate => PPi + H+ + Monoterpenol (rxn06295; conditional)
S-Adenosyl-L-methionine + Nocardicin E <=> H+ + 5-Methylthioadenosine + Isonocardicin A (rxn06304; conditional)
2 NADPH + 2 O2 + 2 H+ + Aromadendrin => 2 H2O + 2 NADP + Ampelopsin (rxn06317; conditional)
ADP + beta-L-Aldose 1-phosphate => Phosphate + H+ + ADP-aldose (rxn06322; conditional)
UDP-glucose + Polyprenyl phosphate <=> UDP + Polyprenylphosphate-glucose (rxn06338; conditional)
NADP + 11beta-Hydroxysteroid <=> NADPH + H+ + 11-Oxosteroid (rxn06341; conditional)
(R)-3-Hydroxyacyl-CoA <=> H2O + cis-2,3-Dehydroacyl-CoA (rxn06347; conditional)
UDP-xylose + Flavonol 3-O-D-glycoside <=> UDP + Flavonol 3-O-D-xylosylglycoside (rxn06353; conditional)
ATP + beta-Adrenergic receptor => ADP + Phospho-beta-adrenergic receptor (rxn06357; conditional)
S-Adenosyl-L-methionine + Phospholipid olefinic fatty acid <=> S-Adenosyl-homocysteine + H+ + Phospholipid methylene fatty acid (rxn06372; conditional)
S-Adenosyl-L-methionine + Phospholipid olefinic fatty acid <=> S-Adenosyl-homocysteine + H+ + Phospholipid cyclopropane fatty acid (rxn06373; conditional)
UDP-N-acetylglucosamine + N-Acetyl-D-galactosaminyl-R <=> UDP + N-Acetyl-beta-D-glucosaminyl-1,3-N-acetyl-D-galactosaminyl-R (rxn06396; conditional)
ATP + NH3 + Diphthine => ADP + Phosphate + H+ + Diphthamide (rxn06425; conditional)
UDP-glucose + Glycogenin <=> UDP + alpha-D-Glucosylglycogenin (rxn06453; conditional)
PPi + Nebularine <=> Phosphate + Purine mononucleotide (rxn06458; conditional)
H2O + 1,4-Lactone <=> H+ + 4-Hydroxyacid (rxn06461; conditional)
S-Adenosyl-L-methionine + Desmosterol <=> S-Adenosyl-homocysteine + H+ + 24-Methylenecholesterol (rxn06465; gapfilling)
H+ + Protoaphin aglucone <=> H2O + Xanthoaphin (rxn06468; conditional)
S-Adenosyl-L-methionine + m7G(5')pppAm <=> S-Adenosyl-homocysteine + H+ + m7G(5')pppm6Am (mRNA containing an N6,2'-O-dimethyladenosine cap) (rxn06484; conditional)
UDP-glucose + Anthocyanidin <=> UDP + Anthocyanidin-3-O-D-glucoside (rxn06487; conditional)
H2O + Deoxylimonate <=> H+ + Deoxylimononic acid D-ring-lactone (rxn06488; conditional)
H2O + Monoamide of a dicarboxylic acid <=> NH3 + Dicarboxylate (rxn06489; conditional)
ATP + 5'-Dephospho-DNA => ADP + 5'-Phospho-DNA (rxn06503; conditional)
CPD-8528 <=> Glyoxalate + Peptidyl amide (rxn06514; conditional)
S-Alkyl-L-cysteine S-oxide <=> Dehydroalanine + Alkyl sulfenate (rxn06517; conditional)
O2 + L-Ascorbate + Peptidylglycine => H2O + Dehydroascorbate + CPD-8528 (rxn06524; conditional)
NAD + Protein dithiol <=> NADH + H+ + Protein disulfide (rxn06525; conditional)
H2O + R-S-Glutathione <=> L-Glutamate + R-S-Alanylglycine (rxn06528; gapfilling)
S-Adenosyl-L-methionine + Histone-L-lysine <=> S-Adenosyl-homocysteine + H+ + Histone N6-methyl-L-lysine (rxn06537; conditional)
ATP + O-Alkylglycerone => ADP + O-Alkylglycerone phosphate (rxn06539; conditional)
GSH + [Glu(-Cys)]n-Gly <=> Glycine + [Glu(-Cys)]n+1-Gly (rxn06540; conditional)
H+ + Alkylamine + Protein glutamine <=> NH3 + Protein N5-alkylglutamine (rxn06546; conditional)
H2O + [Pyruvate kinase] phosphate => Phosphate + H+ + [Pyruvate kinase] (rxn06550; conditional)
D-Glutamine + D-Glutamyl-peptide <=> NH3 + 5-Glutamyl-D-glutamyl-peptide (rxn06555; gapfilling)
ATP + Myosin heavy chain => ADP + Myosin heavy-chain phosphate (rxn06560; conditional)
O2 + Peptide tryptophan => Peptide formylkynurenine (rxn06561; conditional)
UDP-glucose + (Glycerophosphate)n <=> UDP + alpha-D-Glucosylpoly(glycerol phosphate) (rxn06565; conditional)
H2O + 1-Alkyl-2-acetyl-sn-glycerol <=> Acetate + H+ + 1-Alkyl-sn-glycerol (rxn06567; conditional)
S-Adenosyl-L-methionine + Calmodulin L-lysine <=> S-Adenosyl-homocysteine + H+ + Calmodulin N6-methyl-L-lysine (rxn06570; conditional)
UDP-glucose + N6-Alkylaminopurine <=> UDP + N6-Alkylaminopurine-7-beta-D-glucoside (rxn06574; conditional)
H2O + S-(2-Hydroxyacyl)glutathione <=> GSH + 2-Hydroxy carboxylate (rxn06584; conditional)
ATP + CoA + alpha,omega-Dicarboxylic acid => PPi + AMP + omega-Carboxyacyl-CoA (rxn06607; conditional)
S-Adenosyl-L-methionine + Protein L-isoaspartate <=> S-Adenosyl-homocysteine + Protein L-isoaspartate methyl ester (rxn06614; conditional)
Protein asparagine + Oligosaccharide-PP-Dol <=> Dolichyl diphosphate + Glycoprotein with the oligosaccharide chain attached by N-glycosyl linkage to protein L-asparagine (rxn06620; conditional)
H+ + Lipoamide + 3MOP => CO2 + S-(2-Methylbutanoyl)-dihydrolipoamide-E (rxn06621; conditional)
H2O + O2 + H+ + Peptidyl-L-lysyl-peptide => NH3 + H2O2 + Peptidyl-allysyl-peptide (rxn06625; conditional)
ATP + Deoxynucleoside phosphate => ADP + Deoxynucleoside diphosphate (rxn06630; conditional)
Peptidylproline (omega=180) <=> Peptidylproline (omega=0) (rxn06633; conditional)
ATP + RNA 3'-terminal-phosphate => PPi + AMP + 2 H+ + RNA terminal-2',3'-cyclic-phosphate (rxn06634; conditional)
PPi + Microsomal-membrane protein <=> Phosphate + O-Phospho-microsomal-membrane protein (rxn06645; conditional)
Protein L-cysteine + DNA containing 6-O-methylguanine <=> Protein S-methyl-L-cysteine + DNA containing guanine (rxn06647; conditional)
H2O + alpha-N-Peptidyl-L-glutamine <=> NH3 + alpha-N-Peptidyl-L-glutamate (rxn06658; conditional)
2 H2O + 4 ATP + Citrate + 2 N6-Acetyl-N6-hydroxylysine => 4 ADP + 4 Phosphate + 4 H+ + Aerobactin (rxn06661; conditional)
H2O + H+ + 1-Alkyl-sn-glycero-3-phosphoethanolamine <=> Aminoethanol + 1-Alkyl-sn-glycero-3-phosphate (rxn06665; conditional)
ATP + [Isocitrate dehydrogenase (NADP+)] => ADP + [Isocitrate dehydrogenase (NADP+)] phosphate (rxn06680; conditional)
ATP + Low-density lipoprotein L-serine => ADP + Low-density lipoprotein O-phospho-L-serine (rxn06681; conditional)
UDP-N-acetylglucosamine + N-Acetyl-D-glucosaminyldiphosphodolichol <=> UDP + Chitobiosyldiphosphodolichol (rxn06709; conditional)
H2O + Protein alpha-D-glucosyl-1,2-beta-D-galactosyl-L-hydroxylysine <=> D-Glucose + Protein beta-D-galactosyl-L-hydroxylysine (rxn06713; conditional)
NADPH + O2 + H+ + MPTP => H2O + NADP + 1-Methyl-4-phenyl-1,2,3,6-tetrahydropyridine N-oxide (rxn06719; conditional)
UDP-N-acetylglucosamine + beta-D-Galactosyl-1,3-N-acetyl-D-galactosaminyl-R <=> UDP + beta-D-Galactosyl-1,3-(N-acetyl-beta-D-glucosaminyl-1,6)-N-acetyl-D- galactosaminyl-R (rxn06731; conditional)
CDP-abequose + D-Mannosyl-L-rhamnosyl-D-galactose-1-diphospholipid <=> CDP + D-Abequosyl-D-mannosyl-rhamnosyl-D-galactose-1-diphospholipid (rxn06733; conditional)
S-Adenosyl-L-methionine + Histone-arginine <=> S-Adenosyl-homocysteine + H+ + Histone-N(omega)-methylarginine (rxn06770; conditional)
S-Adenosyl-L-methionine + [Myelin basic protein]-arginine <=> S-Adenosyl-homocysteine + H+ + [Myelin basic protein]-N(omega)-methylarginine (rxn06771; conditional)
1-Radyl-2-lyso-sn-glycero-3-phosphoethanolamine + 1-Radyl-2-acyl-sn-glycero-3-phosphocholine <=> 1-Alkyl-sn-glycero-3-phosphocholine + 1-Alkyl-2-acylglycerophosphoethanolamine (rxn06772; conditional)
2-Acetyl-1-alkyl-sn-glycero-3-phosphocholine + 1-Radyl-2-acyl-sn-glycero-3-phospholipid <=> 1-Alkyl-sn-glycero-3-phosphocholine + 1-Radyl-2-acetyl-sn-glycero-3-phospholipid (rxn06773; conditional)
(2S)-2-Methylacyl-CoA <=> (2R)-2-Methylacyl-CoA (rxn06774; conditional)
UDP + TGDG <=> UDP-galactose + DGDG (rxn06849; gapfilling)
UDP + Gal-alpha1->3(Fuc-alpha1->2)Gal-beta1->3GlcNAc-beta1->3LacCer <=> UDP-galactose + Fuc-alpha1->2Gal-beta1->3GlcNAc-beta1->3Gal-beta1->4Glc-beta1-1'Cer (rxn06856; gapfilling)
UDP-glucose + 1,2-Diacyl-3-O-(alpha-D-glucopyranosyl)-sn-glycerol <=> UDP + Glcalpha1->2Glcalpha1->3acyl2Gro (rxn06869; conditional)